Target: AAK1
Organism: Homo sapiens
Identifier: Q2M2I8
Protein name: AP2-associated protein kinase 1

Regulation collected from pathway and interaction resources:
- CDK1 (Cyclin-dependent kinase 1) acts on AAK1 [HPRD, Kinexus, NetworKIN, PhosphoSite, iPTMnet, phosphoELM; PMID 17570479, 18691976]
- AP2A2+AP2B1+AP2M1+AP2S1 complex activates AAK1 [SIGNOR; PMID 15496985]
- STK38 (Serine/threonine-protein kinase 38) activates AAK1 [REACH, SIGNOR, iPTMnet; PMID 22445341]
- AR (Androgen receptor) regulates transcription of AAK1 [HTRIdb; PMID 20610535]
- FOXP3 (Forkhead box protein P3) regulates transcription of AAK1 [HTRIdb; PMID 20554955]
- STAT1 (Signal transducer and activator of transcription 1-alpha/beta) regulates transcription of AAK1 [PAZAR, ReMap, DoRothEA confidence B; PMID 17558387]
- Phosphorylation at Thr389 by CDK1 [HPRD, KEA, PhosphoSite, phosphoELM; PMID 18691976]
- Phosphorylation at Ser637 by STK38 [REACH, SIGNOR; PMID 22445341]

Intercellular roles and location: intracellular, plasma membrane, receptor